Pathway figure: MST2-mediated Hippo signaling pathway involved in T
Paper: Toxoplasma gondii induces MST2 phosphorylation mediating the activation of hippo signaling pathway to promote apoptosis and lung tissue damage. Kangzhi Xu, et al. iScience. 2024 Dec 20;27(12). PMC11618000, F8
Possible Homo sapiens genes, matched automatically to the figure's text: TEAD4, TEAD2, TEAD3, TEAD1, LATS1

Caption: Schematic representation of MST2-mediated Hippo signaling pathway involved in T. gondii induced apoptosis in PK-15 cells
